Relations of Homo sapiens ZNF321P in Comparative Toxicogenomics Database, through Pathway Commons
This database curates links between chemicals and genes. Its gene-to-gene pairs are inferred by rule, often only because both genes are linked to the same chemical, so the cited papers may not show a direct effect.

ZNF321P has its expression controlled by NOG [PMID 27188386].
ZNF321P is affected by Arsenic [PMID 25304211]; CH-223191 [PMID 28655636]; carbamazepine [PMID 25979313]; dorsomorphin [PMID 27188386]; methylmercury chloride [PMID 28001369]; valproic acid [PMID 26272509, 27188386].